Diethyl Pyrocarbonate
organism not stated, Comparative Toxicogenomics Database, MeSH D004047

Interactions in context:
- Diethyl Pyrocarbonate inhibits the reaction [cupric chloride inhibits the reaction [HGF protein binds to MET protein]] (PMID 15161915)
